MNXR203577: reaction in the MetaNetX namespace

Reaction: 5-bromo-L-tryptophan (MNXM1369749) + NADP(+) (MNXM5) + 2 H2O (WATER) = 2 H(+) (MNXM1) + O2 (MNXM735438) + NADPH (MNXM738702) + bromide (MNXM740736) + L-tryptophan (MNXM741553)
Mass and charge balanced.
Compounds:
- 5-bromo-L-tryptophan (MNXM1369749; chebi:232362), C11H11BrN2O2, charge 0, SMILES [NH3+][C@@H](CC1=CNC2=C1C=C(Br)C=C2)C(=O)[O-]
- NADP(+) (MNXM5; chebi:58349), C21H25N7O17P3, charge -3, SMILES NC(=O)C1=CC=C[N+]([C@@H]2O[C@H](COP(=O)([O-])OP(=O)([O-])OC[C@H]3O[C@@H](N4C=NC5=C4N=CN=C5N)[C@H](OP(=O)([O-])[O-])[C@@H]3O)[C@@H](O)[C@H]2O)=C1
- H2O (WATER; mnx:WATER), H2O, charge 0, SMILES [H]O[H]
- H(+) (MNXM1; mnx:PROTON), H, charge 1, SMILES [H+]
- O2 (MNXM735438; chebi:15379), O2, charge 0, SMILES O=O
- NADPH (MNXM738702; chebi:57783), C21H26N7O17P3, charge -4, SMILES NC(=O)C1=CN([C@@H]2O[C@H](COP(=O)([O-])OP(=O)([O-])OC[C@H]3O[C@@H](N4C=NC5=C4N=CN=C5N)[C@H](OP(=O)([O-])[O-])[C@@H]3O)[C@@H](O)[C@H]2O)C=CC1
- bromide (MNXM740736; chebi:15858), Br, charge -1, SMILES [Br-]
- L-tryptophan (MNXM741553; chebi:57912), C11H12N2O2, charge 0, SMILES [NH3+][C@@H](CC1=CNC2=C1C=CC=C2)C(=O)[O-]

The same reaction in each source database:
- Rhea 82463: bromide + L-tryptophan + NADPH + O2 + 2 H(+) = 5-bromo-L-tryptophan + NADP(+) + 2 H2O
